Functional roles, each with the reactions it catalyses.

Omega-amino acid--pyruvate aminotransferase (EC 2.6.1.18)
  rxn00656: L-Alanine + 3-Oxopropanoate <=> Pyruvate + beta-Alanine
  rxn02925: L-Alanine + 3-Oxo-2-methylpropanoate <=> Pyruvate + L-3-Amino-isobutyrate

The SEED subsystem above is CBSS-258594.1.peg.3339.
Class: Clustering-based subsystems > Biosynthesis of galactoglycans and related lipopolysacharides